Arnold2011_Laisk2006_CalvinCycle_Starch_Sucrose (BioModels BIOMD0000000392)

Organism: Mammalia; Viridiplantae
Publication: PMID 22001849
Annotated as: GO:0019253

This model is from the article:
A quantitative comparison of Calvin–Benson cycle models
Anne Arnold, Zoran Nikoloski Trends in Plant Science2011 Oct 14. 22001849,
Abstract:
The Calvin-Benson cycle (CBC) provides the precursors for biomass synthesis necessary for plant growth. The dynamic behavior and yield of the CBC depend on the environmental conditions and regulation of the cellular state. Accurate quantitative models hold the promise of identifying the key determinants of the tightly regulated CBC function and their effects on the responses in future climates. We provide an integrative analysis of the largest compendium of existing models for photosynthetic processes. Based on the proposed ranking, our framework facilitates the discovery of best-performing models with regard to metabolomics data and of candidates for metabolic engineering.
Note: Model of the Calvin cycle and the related end-product pathways to starch and sucrose synthesis by Laisk et al. (2006, DOI:10.1007/s11120-006-9109-1) and the personally provided implementation to Laisk et al. (2009, DOI:10.1007/978-1-4020-9237-4_13).
A reduced version of the published model is implemented (light-dependent reactions are taken out). The parameter values are widely taken from Laisk et al. (1989, [click here for PDF]). The initial metabolite values are chosen from the data set of Zhu et al. (2007, DOI:10.1104/pp.107.103713). A detailed description of all modifications is given in the model described by Arnold and Nikoloski (2011, PMID:22001849.

Compartments: chloroplast (size 1); cytosol (size 1)

Species
- RuBP [chloroplast]: initial 0.002; CHEBI:16710
- E [chloroplast]: initial 9.2303e-06; fixed
- ER [chloroplast]: initial 0.001201
- EPP [chloroplast]: initial 0.0002711
- EPG [chloroplast]: initial 0.0003206
- EP [chloroplast]: initial 0.0007045
- EOP [chloroplast]: initial 0.0002966
- PGA [chloroplast]: initial 0.0024; CHEBI:17050
- TP [chloroplast]: initial 0.0005; PubChem 24794350
- GAP [chloroplast]: initial 0.000249908; fixed; CHEBI:17138
- DHAP [chloroplast]: initial 0.000250092; fixed; CHEBI:16108
- FBP [chloroplast]: initial 0.00067; CHEBI:16905
- HeP [chloroplast]: initial 0.0022; CHEBI:15965
- F6P [chloroplast]: initial 0.000733423; fixed; CHEBI:15946
- G6P [chloroplast]: initial 0.000733542; fixed; PubChem 439958
- G1P [chloroplast]: initial 0.000733035; fixed; PubChem 65533
- E4P [chloroplast]: initial 5e-05; PubChem 122357
- SBP [chloroplast]: initial 0.0003; PubChem 164735
- S7P [chloroplast]: initial 0.002; PubChem 165007
- PeP [chloroplast]: initial 0.00025; PubChem 1005
- X5P [chloroplast]: initial 8.33232e-05; fixed; PubChem 23615403
- R5P [chloroplast]: initial 8.33493e-05; fixed; PubChem 439167
- Ru5P [chloroplast]: initial 8.33276e-05; fixed; CHEBI:17363
- ADPG [chloroplast]: initial 6.295e-06; PubChem 16500
- ATP [chloroplast]: initial 0.00068; CHEBI:15422
- ADP [chloroplast]: initial 0.00082; fixed; CHEBI:16761
- Pi [chloroplast]: initial 0.0109929; fixed; CHEBI:43474
- PiPi [chloroplast]: initial 1e-06; fixed
- H [chloroplast]: initial 0.0891251; fixed
- CO2 [chloroplast]: initial 4.36233e-06; fixed; CHEBI:16526
- O2 [chloroplast]: initial 0.00026; fixed; CHEBI:15379
- NADPH [chloroplast]: initial 0.00021; fixed; CHEBI:16474
- NADP [chloroplast]: initial 0.00029; fixed; CHEBI:25523
- PGAc [cytosol]: initial 0; CHEBI:17050
- TPc [cytosol]: initial 0.0023; PubChem 24794350
- GAPc [cytosol]: initial 0.00114958; fixed; CHEBI:17138
- DHAPc [cytosol]: initial 0.00115042; fixed; CHEBI:16108
- FBPc [cytosol]: initial 0.002; CHEBI:16905
- F26BPc [cytosol]: initial 7.8e-09; PubChem 105021
- HePc [cytosol]: initial 0.0058; CHEBI:15965
- F6Pc [cytosol]: initial 0.00193357; fixed; CHEBI:15946
- G6Pc [cytosol]: initial 0.00193388; fixed; PubChem 5958
- G1Pc [cytosol]: initial 0.00193255; fixed; PubChem 65533
- UDPGc [cytosol]: initial 0.00057; PubChem 8629
- UTPc [cytosol]: initial 0.00036; fixed; CHEBI:15713
- UDPc [cytosol]: initial 0.00064; fixed; CHEBI:17659
- ATPc [cytosol]: initial 0.00036; fixed; CHEBI:15422
- ADPc [cytosol]: initial 0.00064; fixed; CHEBI:16761
- SucPc [cytosol]: initial 0; PubChem 161554
- Succ [cytosol]: initial 0; fixed; CHEBI:17992
- Pic [cytosol]: initial 0.00157545; fixed; CHEBI:43474
- PiPic [cytosol]: initial 4e-05; fixed
- Hc [cytosol]: initial 0.158489; fixed; CHEBI:15378

Reactions
1. RuBisCO (1): RuBP [chloroplast] + E [chloroplast] <=> ER [chloroplast]
   rate = chloroplast * (k1 * RuBP * E - k2 * ER)
   with k1 = 50000, k2 = 0.9
2. RuBisCO (2) - V(CO2): ER [chloroplast] + CO2 [chloroplast] => EPP [chloroplast]
   rate = chloroplast * k1 * ER * CO2
   with k1 = 300000
3. RuBisCO (4): EPP [chloroplast] <=> PGA [chloroplast] + EP [chloroplast]
   rate = chloroplast * (k1 * EPP - k2 * PGA * EP)
   with k1 = 6, k2 = 0
4. RuBisCO (5) - EP: EP [chloroplast] <=> PGA [chloroplast] + E [chloroplast]
   rate = chloroplast * (k1 * EP - k2 * PGA * E)
   with k1 = 6, k2 = 70000
5. RuBisCO (5) - EOP: EOP [chloroplast] => (nothing)
   rate = chloroplast * function_34(W4)
6. RuBisCO (6) - V(O2): ER [chloroplast] + O2 [chloroplast] + 0.5 ATP [chloroplast] => EPG [chloroplast] + 0.5 PGA [chloroplast] + 0.5 ADP [chloroplast]
   rate = chloroplast * k1 * ER * O2
   with k1 = 3030.3
7. RuBisCO (7): EPG [chloroplast] => EP [chloroplast]
   rate = chloroplast * k1 * EPG
   with k1 = 3
8. PGA kinase: PGA [chloroplast] + ATP [chloroplast] <=> TP [chloroplast] + ADP [chloroplast] + Pi [chloroplast]
   modifier: GAP [chloroplast] (lowers the rate)
   rate = chloroplast * function_23(Vm, PGA, ATP, GAP, ADP, Pi, q1, Ks1, Ks2, Kp1, Kp2, Kp3)
   with Vm = 0.0170455, Ks1 = 0.0011122, Ks2 = 0.0003307, Kp1 = 0.00027035, Kp2 = 0.00053013, Kp3 = 0.0027397
9. Aldolase (FBP): 2 TP [chloroplast] <=> FBP [chloroplast]
   modifiers: GAP [chloroplast], DHAP [chloroplast]
   rate = chloroplast * function_24(GAP, DHAP, FBP, q, Ks1, Ks2, Kp1, Vm)
   with q = 1.18815, Ks1 = 0.00027035, Ks2 = 0.00036393, Kp1 = 2.0129e-05, Vm = 0.022727
10. FBPase: FBP [chloroplast] <=> HeP [chloroplast] + Pi [chloroplast]
   modifier: F6P [chloroplast] (lowers the rate)
   rate = chloroplast * function_25(Vm, FBP, F6P, Pi, q, Ks1, Kp1, Kp2)
   with Vm = 0.011364, q = 0.77294, Ks1 = 3.2842e-05, Kp1 = 6.3429e-05, Kp2 = 0.0017914
11. Transketolase (F6P): HeP [chloroplast] + TP [chloroplast] <=> E4P [chloroplast] + PeP [chloroplast]
   modifiers: F6P [chloroplast] (raises the rate), GAP [chloroplast] (raises the rate), X5P [chloroplast] (lowers the rate), S7P [chloroplast] (lowers the rate), R5P [chloroplast] (lowers the rate)
   rate = chloroplast * Transketolase(Vm, q, F6P, GAP, E4P, X5P, K1, K2, K1s2, K2s1, S7P, K2r1, K2s2, R5P)
   with Vm = 0.170455, q = 0.99943, K1 = 0.00061349, K2 = 0.00011438, K1s2 = 0.00027035, K2s1 = 0.0005407, K2r1 = 0.00017677, K2s2 = 9.0464e-05
12. Aldolase (SBP): E4P [chloroplast] + TP [chloroplast] <=> SBP [chloroplast]
   modifier: DHAP [chloroplast]
   rate = chloroplast * function_24(E4P, DHAP, SBP, q, Ks1, Ks2, Kp1, Vm)
   with q = 1.18815, Ks1 = 0.00017677, Ks2 = 0.00036393, Kp1 = 2.0129e-05, Vm = 0.011364
13. SBPase: SBP [chloroplast] <=> S7P [chloroplast] + Pi [chloroplast]
   rate = chloroplast * function_26(Vm, SBP, S7P, Pi, q, Ks1, Kp1, Kp2)
   with Vm = 0.00568182, q = 0.77294, Ks1 = 1.2713e-05, Kp1 = 1.5597e-05, Kp2 = 0.006744
14. Transketolase (S7P): S7P [chloroplast] + TP [chloroplast] <=> 2 PeP [chloroplast]
   modifiers: GAP [chloroplast] (raises the rate), R5P [chloroplast] (lowers the rate), X5P [chloroplast] (lowers the rate), F6P [chloroplast] (lowers the rate), E4P [chloroplast] (lowers the rate)
   rate = chloroplast * Transketolase(Vm, q, S7P, GAP, R5P, X5P, K1, K2, K1s2, K2s1, F6P, K2r1, K2s2, E4P)
   with Vm = 0.0821023, q = 0.99996, K1 = 0.00061349, K2 = 0.00011438, K1s2 = 0.00027035, K2s1 = 0.00017677, K2r1 = 0.0005407, K2s2 = 9.0464e-05
15. Ru5P kinase: PeP [chloroplast] + ATP [chloroplast] <=> RuBP [chloroplast] + ADP [chloroplast]
   modifier: Ru5P [chloroplast] (raises the rate)
   rate = chloroplast * function_27(Ru5P, ATP, RuBP, ADP, q, Ks1, Ks2, Kp1, Kp2, Vm)
   with q = 1.05289, Ks1 = 3.63934e-05, Ks2 = 0.00055117, Kp1 = 9.95868e-05, Kp2 = 9.11825e-05, Vm = 0.568182
16. ATP synthase: ADP [chloroplast] + Pi [chloroplast] <=> ATP [chloroplast]
   rate = chloroplast * function_24(ADP, Pi, ATP, q12, Ks1, Ks2, Kp12, Vm)
   with Ks1 = 0.00031808, Ks2 = 0.00031612, Vm = 0.0284091
17. AGPase: HeP [chloroplast] + ATP [chloroplast] <=> ADPG [chloroplast] + PiPi [chloroplast]
   modifiers: G1P [chloroplast] (raises the rate), PGA [chloroplast] (raises the rate), Pi [chloroplast] (lowers the rate)
   rate = chloroplast * function_28(Vm, PGA, Pi, G1P, ATP, ADPG, PiPi, q, Ks1, Ks2, Kp1, Kp2)
   with Vm = 0.00113636, q = 0.11059, Ks1 = 0.0010398, Ks2 = 0.00011023, Kp1 = 0.00053013, Kp2 = 0.01951
18. Starch synthase: ADPG [chloroplast] <=> ADP [chloroplast]
   rate = chloroplast * function_29(Vm, ADPG, ADP, q, Ks1, Kp1)
   with Vm = 0.00284091, q = 1.00326, Ks1 = 0.000212052, Kp1 = 0.000636157
19. TPT (TP): TP [chloroplast] <=> TPc [cytosol]
   modifiers: PGA [chloroplast] (raises the rate), Pi [chloroplast] (lowers the rate), PGAc [cytosol] (lowers the rate), Pic [cytosol] (raises the rate)
   rate = TPTout(Vm, TP, Ks, PGA, Kr1, Pi, Kr2, TPc, Kp, PGAc, Kr3, Pic, Kr4)
   with Vm = 0.0568182, Ks = 9.3583e-05, Kr1 = 0.00089213, Kr2 = 9.8597e-05, Kp = 9.6372e-05, Kr3 = 0.00054107, Kr4 = 9.4837e-05
20. TPT (PGA): PGA [chloroplast] <=> PGAc [cytosol]
   modifiers: TP [chloroplast] (lowers the rate), Pi [chloroplast] (lowers the rate), TPc [cytosol] (lowers the rate), Pic [cytosol] (raises the rate)
   rate = TPTout(Vm, PGA, Ks, TP, Kr1, Pi, Kr2, PGAc, Kp, TPc, Kr3, Pic, Kr4)
   with Vm = 0.0568182, Ks = 0.00089213, Kr1 = 9.3583e-05, Kr2 = 9.8597e-05, Kp = 0.00054107, Kr3 = 9.6372e-05, Kr4 = 9.4837e-05
21. cyt. Aldolase (FBP): 2 TPc [cytosol] <=> FBPc [cytosol]
   modifiers: GAPc [cytosol], DHAPc [cytosol]
   rate = cytosol * function_24(GAPc, DHAPc, FBPc, q, Ks1, Ks2, Kp1, Vm)
   with q = 1.00224, Ks1 = 0.000278407, Ks2 = 0.000374778, Kp1 = 2.10226e-05, Vm = 0.00568182
22. cyt. FBPase: FBPc [cytosol] <=> HePc [cytosol] + Pic [cytosol]
   modifiers: F6Pc [cytosol] (lowers the rate), F26BPc [cytosol] (lowers the rate)
   rate = cytosol * function_30(Vm, FBPc, F6Pc, Pic, q, Ks1, F26BPc, Kr1, Kp1, Kp2)
   with Vm = 0.00113636, q = 0.792367, Ks1 = 2.2129e-05, Kr1 = 1.1065e-06, Kp1 = 6.5319e-05, Kp2 = 0.0018624
23. UGPase: HePc [cytosol] + UTPc [cytosol] <=> UDPGc [cytosol] + PiPic [cytosol]
   modifier: G1Pc [cytosol] (raises the rate)
   rate = cytosol * function_27(G1Pc, UTPc, UDPGc, PiPic, q, Ks1, Ks2, Kp1, Kp2, Vm)
   with q = 1.6219, Ks1 = 3.2124e-05, Ks2 = 0.0002364, Kp1 = 0.00014393, Kp2 = 0.0013192, Vm = 0.00410568
24. Sucrose synthase: HePc [cytosol] + UDPGc [cytosol] <=> UDPc [cytosol] + SucPc [cytosol] + Hc [cytosol]
   modifiers: F6Pc [cytosol] (raises the rate), Pic [cytosol] (lowers the rate)
   rate = cytosol * function_31(Vm, F6Pc, UDPGc, UDPc, SucPc, Hc, q, Ks1, Pic, Kr11, Ks2, Kp1, Kp2, Kr12)
   with Vm = 7.38636e-05, q = 1.00012, Ks1 = 0.000278407, Kr11 = 0.00920241, Ks2 = 0.000110717, Kp1 = 0.000642157, Kp2 = 0.000374778, Kr12 = 0.00164329
25. Sucrose phosphatase: SucPc [cytosol] <=> Succ [cytosol] + Pic [cytosol]
   rate = cytosol * function_25(Vm, SucPc, Succ, Pic, q, Ks1, Kp1, Kp2)
   with Vm = 0.0010267, q = 1.35286, Ks1 = 5.354e-05, Kp1 = 0.01, Kp2 = 0.002191
26. F6Pc kinase: HePc [cytosol] => F26BPc [cytosol] + ADPc [cytosol]
   modifiers: F6Pc [cytosol], Pic [cytosol] (raises the rate), TPc [cytosol], PGAc [cytosol]
   rate = cytosol * function_32(Vm, F6Pc, Ks1, Pic, Kr1, TPc, PGAc, Kr2)
   with Vm = 1.02614e-07, Ks1 = 0.001, Kr1 = 0.001, Kr2 = 0.0015
27. F26BPc phosphatase: F26BPc [cytosol] => HePc [cytosol] + Pic [cytosol]
   modifiers: F6Pc [cytosol], TPc [cytosol] (raises the rate), PGAc [cytosol] (raises the rate), Pic [cytosol], HePc [cytosol]
   rate = cytosol * function_33(Vm, F26BPc, Ks1, TPc, PGAc, Kr1, Pic, Kr3, HePc, Kr4)
   with Vm = 2.05284e-10, Ks1 = 1e-09, Kr1 = 0.002, Kr3 = 0.001, Kr4 = 0.0001

Rules and equations
- ADPc = ADTc - ATPc
- GAP = TP / (1 + 1.00073)
- Ru5P = PeP * 0.99974 / (1 + 0.99974 + 0.99974 / 1.00005)
- F6P = HeP * 0.999837 / (1 + 0.999837 + 0.999308)
- Pic = PiTc - 2 * (FBPc + UTPc + ATPc + PiPic) - (PGAc + TPc + HePc + SucPc + UDPGc + UDPc + ADPc)
- X5P = PeP * 0.99974 / 1.00005 / (1 + 0.99974 + 0.99974 / 1.00005)
- G6P = HeP / (1 + 0.999837 + 0.999308)
- G1P = HeP * 0.999308 / (1 + 0.999837 + 0.999308)
- G1Pc = HePc * 0.999308 / (1 + 0.999837 + 0.999308)
- DHAP = 1.00073 * TP / (1 + 1.00073)
- G6Pc = HePc / (1 + 0.999837 + 0.999308)
- F6Pc = HePc * 0.999837 / (1 + 0.999837 + 0.999308)
- R5P = PeP / (1 + 0.99974 + 0.99974 / 1.00005)
- ADP = ADT - ATP
- Pi = PiT - 2 * (EPP + EPG + RuBP + FBP + SBP + ATP + PiPi) - (EP + PGA + TP + HeP + E4P + S7P + PeP + ADP + ADPG)
- GAPc = TPc / (1 + 1.00073)
- DHAPc = 1.00073 * TPc / (1 + 1.00073)
- CO2 = (1.2e-05 / (0.38 + 0.015) + 8 * 4 * 0.00055 * 3030.3 * ER * O2 / 2) / (1 / (0.38 + 0.015) + 8 * 4 * 0.00055 * 300000 * ER)
- E = Et - (ER + EPP + EPG + EP + EOP)
- W4 = 6 * EOP - 70000 * Pi * E

Functions
- function_34(v) = v
- function_30(Vm, s1, p1, p2, q, Ks1, r1, Kr1, Kp1, Kp2) = Vm * s1 * (s1 - p1 * p2 / q) / ((Ks1 * (1 + r1 / Kr1))^2 * ((s1 / (Ks1 * (1 + r1 / Kr1)))^2 + (1 + p1 / Kp1) * (1 + p2 / Kp2)))
- TPTout(Vm, s, Ks, r1, Kr1, r2, Kr2, p, Kp, r3, Kr3, r4, Kr4) = Vm / (s / Ks + r1 / Kr1 + r2 / Kr2 + p / Kp + r3 / Kr3 + r4 / Kr4 + (s / Ks + r1 / Kr1 + r2 / Kr2) * (p / Kp + r3 / Kr3 + r4 / Kr4)) * (s * (p / Kp + r3 / Kr3 + r4 / Kr4) / Ks - p * (s / Ks + r1 / Kr1 + r2 / Kr2) / Kp)
- function_29(Vm, s1, p1, q, Ks1, Kp1) = Vm * (s1 - p1 / q) / (Ks1 * (1 + s1 / Ks1 + p1 / Kp1))
- function_32(Vm, s1, Ks1, r1, Kr1, r2, r3, Kr2) = Vm * s1 / Ks1 * (1 + r1 / Kr1) / (1 + (r2 + r3) / Kr2)
- function_27(s1, s2, p1, p2, q, Ks1, Ks2, Kp1, Kp2, Vm) = Vm * (s1 * s2 - p1 * p2 / q) / (Ks1 * Ks2 * ((1 + s1 / Ks1) * (1 + s2 / Ks2) + (1 + p1 / Kp1) * (1 + p2 / Kp2) - 1))
- function_28(Vm, r1, r2, s1, s2, p1, p2, q, Ks1, Ks2, Kp1, Kp2) = Vm * (r1 / r2)^2 * (s1 * s2 - p1 * p2 / q) / (Ks1 * Ks2 * ((1 + s1 / Ks1) * (1 + s2 / Ks2) + (1 + p1 / Kp1) * (1 + p2 / Kp2) - 1))
- function_23(Vm, s1, s2, p1, p2, p3, q, Ks1, Ks2, Kp1, Kp2, Kp3) = Vm * (s1 * s2 - p1 * p2 * p3 / q) / (Ks1 * Ks2 * ((1 + s1 / Ks1) * (1 + s2 / Ks2) + p1 / Kp1 + p2 / Kp2 + p3 / Kp3 + p1 * p2 * p3 / (Kp1 * Kp2 * Kp3)))
- function_33(Vm, s1, Ks1, r1, r2, Kr1, r3, Kr3, r4, Kr4) = Vm * s1 / Ks1 * (1 + (r1 + r2) / Kr1) / (1 + r3 / Kr3 + r4 / Kr4)
- function_31(Vm, s1, s2, p1, p2, p3, q, Ks1, r1, Kr11, Ks2, Kp1, Kp2, Kr12) = Vm * s1 * (s1 * s2 - p1 * p2 * p3 / q) / ((Ks1 * (1 + r1 / Kr11))^2 * Ks2 * ((1 + (s1 / (Ks1 * (1 + r1 / Kr11)))^2) * (1 + s2 / Ks2) + (1 + p1 / Kp1) * (1 + p2 / Kp2) - 1 + r1 / Kr12))
- function_25(Vm, s1, p1, p2, q, Ks1, Kp1, Kp2) = Vm * (s1 - p1 * p2 / q) / (Ks1 * (1 + s1 / Ks1 + p1 / Kp1 + p1 * p2 / (Kp1 * Kp2)))
- Transketolase(Vm, q, s1, s2, p1, p2, K1, K2, K1s2, K2s1, r1, K2r1, K2s2, r2) = Vm * (q * s1 * s2 - p1 * p2) / (K1 * K2 * (1 + (1 + s2 / K1s2) * (s1 / K2s1 + r1 / K2r1) + s2 / K2s2 + 1 / K2 * (p2 * (1 + p1 * r2 / K1) + p1 + r2)))
- function_24(s1, s2, p1, q, Ks1, Ks2, Kp1, Vm) = Vm * (s1 * s2 - p1 / q) / (Ks1 * Ks2 * ((1 + s1 / Ks1) * (1 + s2 / Ks2) + p1 / Kp1))
- function_26(Vm, s1, p1, p2, q, Ks1, Kp1, Kp2) = Vm * (s1 - p1 * p2 / q) / (Ks1 * (s1 / Ks1 + (1 + p1 / Kp1) * (1 + p2 / Kp2)))

Parameters
Et = 0.00280303; ADT = 0.0015; ADTc = 0.001; UDTc = 0.001; NADPT = 0.0005; PiT = 0.0284091; PiTc = 0.0170455; q12 = 2.22786e+12; Kp12 = 224015; q1 = 0.129053; V28 = 7.38636e-05